Intrinsic pathway of apoptosis
Integrin Signaling, Cell Survival, and Anoikis: Distinctions, Differences, and Differentiation. Pierre H. Vachon. J Signal Transduct. 2011;2011:738137. PMC3139189, F1

Intrinsic pathway of apoptosis. As decisional checkpoint of entry in apoptosis, Bcl-2 homologs perform functions—among many—in the integrity of the mitochondrion and thus regulating the formation of the apoptosome. Anti-apoptotic suppressor homologs inhibit their pro-apoptotic effector counterparts, preventing their translocation to the mitochondrion in order to create pores (and thus releasing cytochrome c and IAP inhibitors such as Smac/Diablo). Additional pro-apoptotic sensitizer and activator homologs act to inhibit the suppressors, although activators can furthermore interact with effectors to activate or enhance the functions of the latter. When the balance of Bcl-2 homologs is in favor of pro-apoptotics, effectors are free at the mitochondrion to homo-oligomerize, or hetero-oligomerize, with fellow effectors, and/or with activators, thus affecting the integrity of the mitochondrial membrane. APAF-1 and released cytochrome c can cooperate to dimerize pro-CASP-9, thus forming the apoptosome, resulting in massive CASP-9 activation and subsequent amplifying activation cascade of executioner caspases. Note that only the general outlines are shown here, for the sake of clarity. PARP, poly(ADP Ribose) polymerase; scissors: caspase-mediated cleavage.

Candidate Homo sapiens genes, from OCR of the figure and alias matching: BAX, BOK, DIABLO, BAD, BMF, BIK, CAD
